Organism: Escherichia coli O81 (strain ED1a)

Regulator: HTH-type transcriptional repressor PurR, gene purR (ECED1_1857), UniProt B7MVD4
  Function: Is the main repressor of the genes involved in the de novo synthesis of purine nucleotides, regulating purB, purC, purEK, purF, purHD, purL, purMN and guaBA expression. PurR is allosterically activated to bind its cognate DNA by binding the purine corepressors, hypoxanthine or guanine, thereby effecting transcription repression.

Pathway: purine nucleotide biosynthesis (purine metabolism) in Escherichia coli O81 (strain ED1a).
